# autotransporter family porin
KEGG ortholog K12678
Symbol: aidA-I, misL

## Functional classification
KEGG Orthology (KO) > Brite Hierarchies > Protein families: signaling and cellular processes > Transporters
KEGG Orthology (KO) > Brite Hierarchies > Protein families: signaling and cellular processes > Secretion system
Transporters > Other transporters > Pores ion channels
Secretion system > Type V secretion system > Autotransporter-1 (AT-1) family

## Cross-references
COG: COG3468
TC: 1.B.12.1.1 1.B.12.1.3

## References
Charbonneau ME and Mourez M. Functional organization of the autotransporter adhesin involved in diffuse adherence. J Bacteriol 189:9020-9 (2007) doi:10.1128/JB.01238-07
Tukel C et al. MarT activates expression of the MisL autotransporter protein of Salmonella enterica serotype Typhimurium. J Bacteriol 189:3922-6 (2007) doi:10.1128/JB.01746-06
Mogensen JE et al. Barriers to folding of the transmembrane domain of the Escherichia coli autotransporter adhesin involved in diffuse adherence. Biochemistry 44:4533-45 (2005) doi:10.1021/bi0475121
